D-mannose degradation

Organism: Arabidopsis thaliana
Source: AraCyc 15.0

Reaction steps:
1. D-mannopyranose 6-phosphate <=> β-D-fructofuranose 6-phosphate (EC 5.3.1.8; MANNPISOM-RXN)
   enzyme: mannose-6-phosphate isomerase, encoded by AT3G02570.1, AT1G67070.1; evidence: computational, experimental, PMID 18755683

Genes (2): MEE31, DIN9

Identifier: MANNCAT-PWY
Synonyms: mannose degradation
Pathway class: Sugar Degradation
Linked pathways: β-D-fructofuranose 6-phosphate -> glycolysis I (from glucose 6-phosphate)
Evidence: author statement, experimental
References: PMID 18755683

Summary:
General Information:

There is no convincing evidence for the occurence of free mannose in plants other than during the breakdown of reserve mannans of seeds and the storage mannans of certain vegetative organs. Release of free mannose from storage polymers requires the cooperative activity of α-glycosidases, β-mannanases and β-mannosidases (for review, see ). Nevertheless, D-mannose is a common constituent of carbohydrates and glycoproteins in the cell wall. Following a study of two hexokinases (HKs) in spinach (hexokinases I and II), which were shown to have very low apparent Km values for mannose and high mannokinase activity, it was postulated that those enzymes might contribute to an apparent lack of free mannose in green leaves. In general, mannose is transported into the cell and phosphorylated by HK with an efficiency comparable to glucose. However, the metabolism of α-D-mannopyranose 6-phosphate by either hexose phosphate isomerase (as depicted in this pathway; EC 5.3.1.8) or hexose-6-phosphate dehydrogenase is inefficient (for review, see [PMID 7827498]).
